Caption: Schematic diagram for signaling pathway involved in regulation of alginate synthesis and mucoid conversion. External stresses affect the folding of periplasmic proteins (PPs) and OMPs bearing the C-terminal signaling motifs such as WVF and YVF and may also increase their expression. The exposed signaling motifs bind the PDZ domain and exert an allosteric activation on the protease domain of AlgW, initiating the cleavage of anti-σ factor MucA, followed by the cleavage by the second protease MucP. The released σ-factor AlgU undergoes autoregulation and induces the overproduction of alginate, conferring a mucoid phenotype displayed by many clinical isolates from CF patients.
Paper: Regulated proteolysis controls mucoid conversion in Pseudomonas aeruginosa. Dongru Qiu, et al. Proc Natl Acad Sci U S A. 2007 May 8;104(19):8107-8112. PMC1876579, F4
Pathway figure: Schematic diagram for signaling pathway involved in regulation of alginate synthesis and mucoid conversion
